Pathway figure: An overview of cancer cell-autonomous processes mediated by Hsp27, Hsp70, and Hsp90 that promote tumorigenesis
Paper: Heat Shock Proteins Are Essential Components in Transformation and Tumor Progression: Cancer Cell Intrinsic Pathways and Beyond. Benjamin J. Lang, et al. Int J Mol Sci. 2019 Sep;20(18):4507. PMC6769451, F4

Caption: An overview of cancer cell-autonomous processes mediated by Hsp27, Hsp70, and Hsp90 that promote tumorigenesis. The transforming potential of cancer cell-autonomous events such as oncogenic mutations is commonly dependent on support from intracellular Hsp27, Hsp70, and Hsp90. The activities of key intracellular mitogenic signal transducers are also dependent on intracellular HSPs for sustained pathway activation, and thus HSPs mediate how cancer cells respond to the growth signals emanating from the tumor microenvironment. Similarly, signals from the tumor microenvironment can promote tumor-initiating properties within the carcinoma cells, the molecular features of which have also been closely linked with subpopulations enriched for Hsp72 and Hsf1. Such transforming events require the ability of tumor cells to overcome senescence (oncogene induced senescence—OIS), and the Hsp72 expression is required to overcome this hurdle to tumorigenesis. We also represent here other key tumorigenic processes supported by intracellular HSPs, including the inhibition of programmed cell death (PCD), altered cellular metabolism to favor glycolysis, stimulation of angiogenesis by cancer cells, and invasive and metastatic properties.
